2-phosphonomethylmalate synthase
Rhea reaction RHEA:52144

Enzyme classification: EC 2.3.3.19, 2-phosphonomethylmalate synthase
Equation: 3-phosphonopyruvate + acetyl-CoA + H2O = (R)-2-(phosphonomethyl)malate + CoA + H(+)
Participants:
- 3-phosphonopyruvate [3-phosphonatopyruvate(2−)]: CHEBI:71402; formula C3H3O6P, charge -2; SMILES O=C([O-])C(=O)CP(=O)([O-])O
- acetyl-CoA [acetyl-CoA(4−)]: CHEBI:57288; formula C23H34N7O17P3S, charge -4; SMILES CC(=O)SCCNC(=O)CCNC(=O)[C@H](O)C(C)(C)COP(=O)([O-])OP(=O)([O-])OC[C@H]1O[C@@H](n2cnc3c(N)ncnc32)[C@H](O)[C@@H]1OP(=O)([O-])[O-]
- H2O [water]: CHEBI:15377; formula H2O, charge 0; SMILES O
- (R)-2-(phosphonomethyl)malate [(R)-2-(phosphonomethyl)malate(3−)]: CHEBI:136541; formula C5H6O8P, charge -3; SMILES O=C([O-])C[C@](O)(CP(=O)([O-])O)C(=O)[O-]
- CoA [coenzyme A(4−)]: CHEBI:57287; formula C21H32N7O16P3S, charge -4; SMILES CC(C)(COP(=O)([O-])OP(=O)([O-])OC[C@H]1O[C@@H](n2cnc3c(N)ncnc32)[C@H](O)[C@@H]1OP(=O)([O-])[O-])[C@@H](O)C(=O)NCCC(=O)NCCS
- H(+) [hydron]: CHEBI:15378; formula H, charge 1; SMILES [H+]
Reaction SMILES (left to right): O=C([O-])C(=O)CP(=O)([O-])O.CC(=O)SCCNC(=O)CCNC(=O)[C@H](O)C(C)(C)COP(=O)([O-])OP(=O)([O-])OC[C@H]1O[C@@H](N2C=NC3=C2N=CN=C3N)[C@H](O)[C@@H]1OP(=O)([O-])[O-].[H]O[H]>>O=C([O-])C[C@](O)(CP(=O)([O-])O)C(=O)[O-].CC(C)(COP(=O)([O-])OP(=O)([O-])OC[C@H]1O[C@@H](N2C=NC3=C2N=CN=C3N)[C@H](O)[C@@H]1OP(=O)([O-])[O-])[C@@H](O)C(=O)NCCC(=O)NCCS.[H+]
Status: approved, chemically balanced.
Cross-references: MetaCyc RXN-15074; KEGG R11708

Enzymes curated in Swiss-Prot (1 proteins, 1 organisms):
- Streptomyces rubellomurinus (strain ATCC 31215): frbC, 2-phosphonomethylmalate synthase (Q0ZQ46; physiological direction left-to-right; experimental; PMID:18721747)

Literature: PMID:3170341, PMID:18721747, PMID:3781934
